ascochlorin biosynthetic gene cluster (FunBGCs FBGC00014)

Organism: Acremonium egyptiacum F-1392
Core enzymes: NR-PKS, TC (Pyr4), PT (UbiA), NRPS-like

Genes, in cluster order
- ascR (BBF25312.1; 512 aa, +): transcription factor AscR
- ascA (BBF25313.1; 336 aa, -): UbiA-like prenyltransferase AscA
- ascB (BBF25314.1; 1093 aa, +): NRPS-like carboxylic acid reductase AscB
- ascC (BBF25315.1; 2115 aa, +): polyketide synthase AscC
- ascD (BBF25316.1; 554 aa, -): FAD-dependent halogenase AscD
- ascE (BBF25317.1; 1064 aa, +): bifunctional cytochrome P450/NADPH-P450 reductase AscE
- ascF (BBF25318.1; 273 aa, -): terpene cyclase AscF
- ascG (BBF25319.1; 534 aa, +): cytochrome P450 monooxygenase AscG

References: PMID 30952781, doi:10.1073/pnas.1819254116